Organism: Alteromonas mediterranea (strain DSM 17117 / CIP 110805 / LMG 28347 / Deep ecotype)

Sub-pathway: N-formimidoyl-L-glutamate from L-histidine
Step 3 of 3: Imidazolonepropionase, gene hutI (MADE_1004495), UniProt B4RW95, EC 3.5.2.7
  4-imidazolone-5-propanoate + H2O = N-formimidoyl-L-glutamate [RHEA:23660]
  Cofactors: Zn(2+), Fe(3+)
  Location: Cytoplasm
  Evidence for the pathway: by sequence model

Pathway: L-histidine degradation into L-glutamate (amino-acid degradation) in Alteromonas mediterranea (strain DSM 17117 / CIP 110805 / LMG 28347 / Deep ecotype).
